Candidate Homo sapiens genes, from OCR of the figure and alias matching: KIT, GNA11, GNAQ, CYSLTR2, PLCB4, CDKN2A, EIF1AX, SF3B1, SRSF2, BAP1

Caption: Diagram illustrating the diagnostic features of cutaneous melanoma and uveal melanoma. Although both melanomas arise from melanocytes, each one shows its own characteristics while sharing the feature of an altered MAP kinase signalling pathway. Presently, these abnormalities are one of the most promising targets of the treatment of these patients, such as the inhibition of B-RAF for cutaneous melanoma. Nevertheless, as illustrated in the diagram, the mutations that activate this pathway differ and are accompanied by another set of modifications that are also different. In the case of uveal melanoma, these mutations serve to classify tumours into subtypes according to their molecular profile. The four mutations described are mutually exclusive. This molecular classification is also associated with metastasis risk and disease prognosis. The spread of both tumours also differs as cutaneous melanomas usually spread via the lymph while uveal melanomas usually spread via the bloodstream. Uveal melanoma exhibits a high predisposition to spread to the liver, which occurs in 90% of cases. By contrast, cutaneous melanoma may metastasize to the lungs, brain, lymph nodes and soft tissues with almost equal probability. Cytogenetic aberrations are also common in both types of melanoma, although these also differ. GNA, G protein subunit alpha; EIF1AX, eukaryotic translation initiation factor 1A X-linked; SF3B1, splicing factor 3b subunit 1; SRSF2, serine and arginine rich splicing factor 2; BAP1, BRCA-associated protein 1.
Paper: Update on uveal melanoma: Translational research from biology to clinical practice (Review). Miguel A. Ortega, et al. Int J Oncol. 2020 Dec;57(6):1262-1279. PMC7646582, Figure 1
Pathway figure: Diagram illustrating the diagnostic features of cutaneous melanoma and uveal melanoma
